A KEGG ortholog group

## Diseases
  Oculocutaneous albinism (H00168)

## Functional classification
  KEGG Orthology (KO) > Not Included in Pathway or Brite > Unclassified: signaling and cellular processes > Signaling proteins

This ortholog is leucine-rich melanocyte differentiation-associated protein.
KEGG ortholog K24399
Symbol: LRMDA

## Genes in model organisms
  Homo sapiens (human): LRMDA
  Mus musculus (house mouse): Lrmda
  Drosophila melanogaster (fruit fly): CG31076
  Rattus norvegicus (rat): Lrmda
  Danio rerio (zebrafish): lrmda

## References
  Tzschach A et al. Chromosome aberrations involving 10q22: report of three overlapping interstitial deletions and a balanced translocation disrupting C10orf11. Eur J Hum Genet 18:291-5 (2010) PMID:19844253
